Mitogen-activated protein kinase HOG1 (HOG1, UniProt P32485)

Organism: Saccharomyces cerevisiae S288C
EC: 2.7.11.24

Function
Mitogen-activated protein kinase involved in a signal transduction pathway that is activated by changes in the osmolarity of the extracellular environment. Controls osmotic regulation of transcription via the stress response element (STRE) in promoters of target genes. Upon osmotic shock, associates with the SKO1-SSN6-TUP1 complex, phosphorylates SKO1, and converts it into an activator that subsequently recruits Swi/Snf and SAGA complexes. Activates the SMP1 transcription factor and the RCK2 kinase, both also involved in the regulation of the expression of a subset of osmotic stress-related genes. Phosphorylation of HSL1 by HOG1 leads to a G2 arrest essential for cell survival at high osmolarity. Mediates also cell-cycle arrest in G1 phase by the dual targeting of SIC1. Regulates MFA2 ARE-mediated translation in response to carbon source. Targets RDP3 histone deacetylase to osmoresponsive promoters to induce gene expression on stress. Plays an essential role in maintaining water homeostasis, arsenite detoxification, copper-resistance, hydrogen peroxide response, adaptation to citric acid stress, and repression of the mating pathway activity. Required for the Golgi apparatus localization of MNN1

Regulation
Tyrosine-protein phosphatase  inhibits (-) Mitogen-activated protein kinase HOG1
MAP kinase kinase PBS2 activates (+) Mitogen-activated protein kinase HOG1
Protein phosphatase 2C homolog 1 inhibits (-) Mitogen-activated protein kinase HOG1
Mitogen-activated protein kinase HOG1 inhibits (-) Phosphorylated CRE-binding bZIP protein SKO1
Mitogen-activated protein kinase HOG1 inhibits (-) Phosphorylated serine/threonine-protein kinase HSL1
Mitogen-activated protein kinase HOG1 inhibits (-) Protein arginine N-methyltransferase HSL7
Mitogen-activated protein kinase HOG1 activates (+) Phosphorylated zinc finger protein MSN2
Mitogen-activated protein kinase HOG1 activates (+) Phosphorylated zinc finger protein MSN4
Mitogen-activated protein kinase HOG1 activates (+) Phosphorylated transcription factor SMP1
Mitogen-activated protein kinase HOG1 activates (+) Phosphorylated high-osmolarity-induced transcription protein 1 HOT1
Mitogen-activated protein kinase HOG1 activates (+) Phosphorylated protein SIC1